MNXR137109: Agmatine transport via proton antiport

Reaction: 2 PMF [side 1] + agmatine [side 2] = 2 PMF [side 2] + agmatine [side 1]
Mass and charge balanced. Transport between compartments.

The same reaction in each source database:
- ModelSEED rxn12597 (Agmatine transport via proton antiport): 2 H+ [inside] + Agmatine [outside] = 2 H+ [outside] + Agmatine [inside]
